SynGO synapse annotation of Nptx1
GO-CAM causal activity model. Organism: Rattus norvegicus.
Rationale: Fig.1: "Gpc4 Upregulates Release of the AMPAR Clustering Factor NP1 from RGC Neurons" Fig.2: "NP1-GluA1 Interaction Is Necessary for Gpc4 to Induce Structural Synapse Formation" NP1 is a protein that is know to bind and cluster AMPARs. This paper shows release of NP1 from the presynapses of retinal neurons by the glial factor Glypican 4, which in turn results in clustering of AMPARs. I have annotated to the site of action of NP1 (synaptic cleft) rather than the localization of storage (presynapse). The synaptic cleft is not shown directly but derived from the co-localization with AMPARs and the signal peptide of the NP1 protein. Literal; "Treating RGCs with astrocyte conditioned media (ACM) or purified soluble Gpc4 for 6 days increased the amount of NP1 accumulated on the surface of neuronal processes by 1.54-fold ± 0.16-fold and 1.84-fold ± 0.22-fold for ACM and Gpc4, respectively (Figures 1C and 1D). The same results were obtained using two different antibodies against NP1 (Figures S1C-S1F)." Literal: "These data demonstrate that soluble Gpc4 regulates synaptic recruitment of GluA1 and synaptogenesis by increasing the release of NP1, which binds GluA1 AMPARs to induce synapse formation.". Experimental description: Cell culture: "Briefly, retinas from P5-P7 rat pups of both sexes were removed and placed in DPBS (HyClone Cat. SH30264)."

Annotated activities:
1. activity of Nptx1 [RNAi, cell-based assay, confocal microscopy, immunodetection assay, pharmacological assay: PMID 29024665]
   part of: postsynaptic density assembly (occurs in glutamatergic synapse (part of retina)) [PMID 29024665]

Gene products: Nptx1